Regulon: AcnR regulon
Organism: Mycobacterium vanbaalenii PYR-1
Source: RegPrecise 3
Regulator type: Transcription factor
Size: 3 genes in 2 operons
Method: comparative genomics reconstruction; positions are relative to the first gene's start codon
Biological process: Tricarboxylic acid cycle
Effector: Citrate
Regulator family: TetR
Regulator locus tag: Mvan_2744
Regulog: AcnR - Mycobacteriaceae

Regulated operons:
- aceA. Site: CAGTACAAGCGTACTG at -251 (score 5.8). Genes: aceA (Mvan_0801): Isocitrate lyase (EC 4.1.3.1).
- acnA-acnR. Site: CAGGACAAGCGTACCG at -78 (score 5.4). Genes: acnA (Mvan_2745): Aconitate hydratase (EC 4.2.1.3); acnR (Mvan_2744): Aconitase gene transcriptional regulator AcnR, TetR family.
